Curated chemical-gene interactions, Comparative Toxicogenomics Database
Organism: organism not stated

Interactions in context:
- MPO protein results in increased degradation of the compound (PMID 22651985)

Compound: clopidogrel carboxylic acid (MeSH C528640)
